ABAT mutation
KEGG variant 18v1, Homo sapiens
Type: Loss of function
Gene: ABAT  4-aminobutyrate aminotransferase, mitochondrial isoform 1 precursor

Variations:
mutations; OmimVar: 137150

Networks:
Neuroactive ligand signaling (nt06544)

Diseases:
GABA-transaminase deficiency (H01257)

References:
Medina-Kauwe LK et al. 4-Aminobutyrate aminotransferase (GABA-transaminase) deficiency. J Inherit Metab Dis 22:414-27 (1999) doi:10.1023/A:1005500122231
Besse A et al. The GABA transaminase, ABAT, is essential for mitochondrial nucleoside metabolism. Cell Metab 21:417-27 (2015) doi:10.1016/j.cmet.2015.02.008
